MNXR199735: reaction in the MetaNetX namespace

Reaction: 4-chloro-3-methylpent-2-enedioyl-[ACPI domain within CurA polyketide synthase] (MNXM1562642) + H2O (WATER) = (S)-4-chloro-3-hydroxy-3-methylglutaryl-[ACPI domain within CurA polyketide synthase] (MNXM1562643)
Mass and charge balanced.
EC numbers: 4.2.1.ca

The same reaction in each source database:
- MetaCyc RXN-23042: (S)-4-chloro-3-hydroxy-3-methylglutaryl-[ACPI domain within CurA polyketide synthase] => 4-chloro-3-methylpent-2-enedioyl-[ACPI domain within CurA polyketide synthase] + H2O
